MNXR99410: Fatty acid synthase n C240 lumped reaction

Reaction: 3 malonyl-CoA (MNXM1106093) + octadecanoate (MNXM236) + 6 NADPH (MNXM738702) = Tetracosanoate n C240 (MNXM114383) + 3 CO2 (MNXM13) + 6 NADP(+) (MNXM5) + 3 CoA (MNXM727276) + 3 H2O (WATER)
Not balanced or not checked.
Compounds:
- malonyl-CoA (MNXM1106093; chebi:57384), C24H33N7O19P3S, charge -5, SMILES CC(C)(COP(=O)([O-])OP(=O)([O-])OC[C@H]1O[C@@H](N2C=NC3=C2N=CN=C3N)[C@H](O)[C@@H]1OP(=O)([O-])[O-])[C@@H](O)C(=O)NCCC(=O)NCCSC(=O)CC(=O)[O-]
- octadecanoate (MNXM236; chebi:25629), C18H35O2, charge -1, SMILES CCCCCCCCCCCCCCCCCC(=O)[O-]
- NADPH (MNXM738702; chebi:57783), C21H26N7O17P3, charge -4, SMILES NC(=O)C1=CN([C@@H]2O[C@H](COP(=O)([O-])OP(=O)([O-])OC[C@H]3O[C@@H](N4C=NC5=C4N=CN=C5N)[C@H](OP(=O)([O-])[O-])[C@@H]3O)[C@@H](O)[C@H]2O)C=CC1
- Tetracosanoate n C240 (MNXM114383; biggM:ttc)
- CO2 (MNXM13; chebi:16526), CO2, charge 0, SMILES O=C=O
- NADP(+) (MNXM5; chebi:58349), C21H25N7O17P3, charge -3, SMILES NC(=O)C1=CC=C[N+]([C@@H]2O[C@H](COP(=O)([O-])OP(=O)([O-])OC[C@H]3O[C@@H](N4C=NC5=C4N=CN=C5N)[C@H](OP(=O)([O-])[O-])[C@@H]3O)[C@@H](O)[C@H]2O)=C1
- CoA (MNXM727276; chebi:57287), C21H32N7O16P3S, charge -4, SMILES CC(C)(COP(=O)([O-])OP(=O)([O-])OC[C@H]1O[C@@H](N2C=NC3=C2N=CN=C3N)[C@H](O)[C@@H]1OP(=O)([O-])[O-])[C@@H](O)C(=O)NCCC(=O)NCCS
- H2O (WATER; mnx:WATER), H2O, charge 0, SMILES [H]O[H]

The same reaction in each source database:
- BiGG FAS240_L (Fatty acid synthase n C240 lumped reaction): 3 CO2 CO2 + 3 Coenzyme A + 3 H2O H2O + 6 Nicotinamide adenine dinucleotide phosphate + Tetracosanoate  n C240  C24H47O2 = 9 H+ + 3 Malonyl CoA C24H33N7O19P3S + 6 Nicotinamide adenine dinucleotide phosphate - reduced + Octadecanoate (n-C18:0)
